Pathway: protoporphyrin-IX biosynthesis
Organism: Salinibacter ruber (strain DSM 13855 / M31)

Class: Porphyrin-containing compound metabolism

Sub-pathway: 5-aminolevulinate from L-glutamyl-tRNA(Glu)
Step 1 of 2: Glutamyl-tRNA reductase, gene hemA (SRU_1555), UniProt Q2S2A5, EC 1.2.1.70
  (S)-4-amino-5-oxopentanoate + tRNA(Glu) + NADP(+) = L-glutamyl-tRNA(Glu) + NADPH + H(+) [RHEA:12344]
  Evidence for the pathway: by sequence model
Step 2 of 2: Glutamate-1-semialdehyde 2,1-aminomutase, gene hemL (SRU_1740), UniProt Q2S1S3, EC 5.4.3.8
  (S)-4-amino-5-oxopentanoate = 5-aminolevulinate [RHEA:14265]
  Cofactors: pyridoxal 5'-phosphate
  Location: Cytoplasm
  Evidence for the pathway: by sequence model

Sub-pathway: coproporphyrinogen-III from 5-aminolevulinate
Step 4 of 4: Uroporphyrinogen decarboxylase, gene hemE (SRU_1702), UniProt Q2S1W0, EC 4.1.1.37
  uroporphyrinogen III + 4 H(+) = coproporphyrinogen III + 4 CO2 [RHEA:19865]
  Location: Cytoplasm
  Evidence for the pathway: by sequence model
